Organism: Leptothrix cholodnii (strain ATCC 51168 / LMG 8142 / SP-6) (Leptothrix discophora (strain SP-6))

Sub-pathway: lipid IV(A) from (3R)-3-hydroxytetradecanoyl-[acyl-carrier-protein] and UDP-N-acetyl-alpha-D-glucosamine
Step 1 of 6: Acyl-[acyl-carrier-protein]--UDP-N-acetylglucosamine O-acyltransferase, gene lpxA (Lcho_2838), UniProt B1XXI3, EC 2.3.1.129
  a (3R)-hydroxyacyl-[ACP] + UDP-N-acetyl-alpha-D-glucosamine = a UDP-3-O-[(3R)-3-hydroxyacyl]-N-acetyl-alpha-D-glucosamine + holo-[ACP] [RHEA:67812]
  Location: Cytoplasm
  Evidence for the pathway: by sequence model
Step 6 of 6: Tetraacyldisaccharide 4'-kinase, gene lpxK (Lcho_2555), UniProt B1Y6I4, EC 2.7.1.130
  a lipid A disaccharide + ATP = a lipid IVA + ADP + H(+) [RHEA:67840]
  Function: Transfers the gamma-phosphate of ATP to the 4'-position of a tetraacyldisaccharide 1-phosphate intermediate (termed DS-1-P) to form tetraacyldisaccharide 1,4'-bis-phosphate (lipid IVA).
  Evidence for the pathway: by sequence model

Pathway: lipid IV(A) biosynthesis (glycolipid biosynthesis) in Leptothrix cholodnii (strain ATCC 51168 / LMG 8142 / SP-6) (Leptothrix discophora (strain SP-6)).
